# beta-lactamase class D OXA-58
KEGG ortholog K18972
Symbol: blaOXA-58
EC: 3.5.2.6

[Pathways]
* beta-Lactam resistance (map01501)

[Modules]
* Carbapenem resistance (M00851)

[Functional classification]
* KEGG Orthology (KO) > Brite Hierarchies > Protein families: signaling and cellular processes > Antimicrobial resistance genes
* Enzymes > 3. Hydrolases > 3.5  Acting on carbon-nitrogen bonds, other than peptide bonds > 3.5.2  In cyclic amides > 3.5.2.6  beta-lactamase
* Antimicrobial resistance genes > Gene variants > beta-Lactamase genes > Class D [MT]
* Antimicrobial resistance: KEGG signatures [br01600.html] > Signature KOs for antimicrobial resistance

[Cross-references]
* COG: COG2602
* GO: 0008800 0008658

[References]
* Poirel L et al. OXA-58, a novel class D {beta}-lactamase involved in resistance to carbapenems in Acinetobacter baumannii. Antimicrob Agents Chemother 49:202-8 (2005) doi:10.1128/AAC.49.1.202-208.2005
